Caption: An overview of proteins and pathways activated and targeted by PemKSa toxin in C. elegans. PemKSa is sequence-specific endoribonuclease recognizing the tetrad sequence UAUU mRNA and cut it between U and A nucleotides. Chances are that PemKSa in present study might targeted the codon of Tyrosine and anticodon of Isoleucine UAU, it either degrade the mRNA or stopped the protein synthesis, or generate mutated proteins which lack the native confirmation. Toxins are directly targeting the host cell mitochondria and blocks the voltage gated channels and other important pores. Inhibition of glycolysis will also decrease coenzyme NADH and FADH which act as reduced powers and inhibit the ETC. PemKSa might be blocking synaptic nicotinic receptor and affect or degenerate the C. elegans neurons. Phosphatidylinositol 3,4,5-trisphosphate (PIP3), is a component of cell membrane that activates numerous signaling pathways resulting in cell proliferation, growth, survival, glucose transport and protein synthesis. Glycogen synthase kinase-3 (GSK-3), a serine-threonine kinase, is an important component of the glycogen metabolism pathway. It is highly expressed in neurons for development and repair which activates ubiquitin-protease for degradation. GSK-3 inhibiting phase II gene expression in the oxidative stress defense. Inhibition or blockage of voltage gated Na2+, Ca2+, and K2+ channels play a critical role in the generation and propagation of action potentials in neurons and muscle cells. Protein kinase C (PKC-1) phosphorylates a range of cellular proteins. Which acts as an extracellular signal regulated mitogen-activated protein kinase (ERK/MAPK), in response to diverse sensory neurons. Its role in regulation differs depending on the neuron in which it is acting. Required for incomplete resistance to antimitotic toxins. In C. elegans an increased ROS, H2O2 and expression of other oxidant proteins activates innate immunity and anti-oxidant proteins for toxin inactivation.
Paper: Global Proteomic Response of Caenorhabditis elegans Against PemKSa Toxin. Dilawar Ahmad Mir, et al. Front Cell Infect Microbiol. 2019;9:172. PMC6555269, Figure 12
Pathway figure: An overview of proteins and pathways activated and targeted by PemKSa toxin in C
